Regulon: HutC regulon
Species: Cupriavidus taiwanensis
Database: RegPrecise 3
Biological process: Histidine utilization
Effector: cis-Urocanic acid
Regulator family: GntR/Others
Regulator locus tag: RALTA_A2493, RALTA_A0655
Regulog: HutC - Ralstonia
Regulator type: Transcription factor
Size: 13 genes in 3 operons
Method: comparative genomics reconstruction; positions are relative to the first gene's start codon

Regulated operons:
Operon hutH-hutU-hutD-hutI-hutF-hutG
  Site: TAAGCTGTATAGACAGGAAC at -26 (score 5.6)
  hutH (RALTA_A2492): Histidine ammonia-lyase (EC 4.3.1.3)
  hutU (RALTA_A2491): Urocanate hydratase (EC 4.2.1.49)
  hutD (RALTA_A2490): Conserved hypothetical protein related to histidine degradation
  hutI (RALTA_A2489): Imidazolonepropionase (EC 3.5.2.7)
  hutF (RALTA_A2488): Formiminoglutamic iminohydrolase (EC 3.5.3.13)
  hutG (RALTA_A2487): N-formylglutamate deformylase (EC 3.5.1.68)
Operon hisX-hisY-hisZ-hutC
  Sites: GATCCTGTCTATACAGCAAC at -247 (score 5.7); TGACTTGTATATACAGGCAT at -93 (score 5.4)
  hisX (RALTA_A2496): Putative histidine ABC transporter, substrate binding protein
  hisY (RALTA_A2495): Putative histidine ABC transporter, permease protein
  hisZ (RALTA_A2494): Putative histidine ABC transporter, ATPase protein
  hutC (RALTA_A2493): Histidine utilization repressor, GntR family
Operon hutU-COG2814 (AraJ)-hutG2
  Site: GCACTTGTATATACAGGAAT at -83 (score 5.6)
  hutU (RALTA_A0654): Urocanate hydratase (EC 4.2.1.49)
  COG2814 (AraJ) (RALTA_A0653): Putative histidine permease, major facilitator superfamily
  hutG2 (RALTA_A0652): Formiminoglutamase (EC 3.5.3.8)
